2310040G24Rik (MGI:MGI:1916897)
GO-CAM causal activity model. Organism: Mus musculus.

Annotated activities:
- 2310040G24Rik acts causally upstream of or within response to wounding [PMID 24917243]